Glycogen degradation in Salmonella heidelberg (strain SL476)

Class: Glycan degradation

Member: Glycogen debranching enzyme, gene glgX (SeHA_C3846), UniProt B4T869, EC 3.2.1.196
  Hydrolysis of (1->6)-alpha-D-glucosidic linkages to branches with degrees of polymerization of three or four glucose residues in limit dextrin.
  Function: Removes maltotriose and maltotetraose chains that are attached by 1,6-alpha-linkage to the limit dextrin main chain, generating a debranched limit dextrin.
  Evidence for the pathway: by sequence model
